DFT calculations of the water oxidation reaction cycle
Metal-hydroxyls mediate intramolecular proton transfer in heterogeneous O–O bond formation. Hao Yang, et al. Nat Chem. 2025 Nov 14;18(2). PMC12872446, F5

a, The calculated Gibbs free energy profile of the WNA pathway with optimized structures of Aza-CMP–Ni. The distances at the transition states are given in Ångstroms. b, Proposed catalytic cycle for Ni sites under strong alkaline conditions, with the O–O bond formation governed by a decoupled PT–ET process. c, The calculated Gibbs free energy profile of the nucleophilic attack pathway with optimized structures of Aza-CMP–NiFe. d, Comparison of transition state configurations and corresponding activation energy; the bottom axial ligands are omitted for clarity. The pKa values of commonly used buffer components are listed at the bottom. e, Proposed catalytic cycle for Ni–Fe sites under strong alkaline conditions, with the O–O bond formation governed by the IPT-assisted APT mechanism
